Curated chemical-gene interactions, Comparative Toxicogenomics Database (part 1 of 2)
Organism: Mus musculus

The compound results in increased phosphorylation of protein:
- Egfr, Plcg1, Prkca (PMID 19854188)
- Mapk1, Mapk3 (PMID 17884939)

The compound results in decreased expression of:
- Pparg (PMID 17884939)

Interactions in context:
- the compound inhibits the reaction [Dextran Sulfate results in increased expression of AARSD1 protein] (PMID 35362542)
- the compound inhibits the reaction [Dietary Fats results in decreased expression of ABCG1 mRNA] (PMID 34902249)
- the compound inhibits the reaction [Dietary Fats results in decreased expression of ABCG1 protein] (PMID 34902249)
- the compound inhibits the reaction [Dietary Fats results in increased expression of ABCG8 protein] (PMID 34902249)
- the compound inhibits the reaction [Dextran Sulfate results in decreased expression of ABRAXAS2 protein] (PMID 35362542)
- the compound inhibits the reaction [Dextran Sulfate results in increased expression of ACAP2 protein] (PMID 35362542)
- the compound inhibits the reaction [Dextran Sulfate results in increased expression of ACP6 protein] (PMID 35362542)
- the compound inhibits the reaction [Dextran Sulfate results in increased expression of ACSM3 protein] (PMID 35362542)
- the compound inhibits the reaction [Dextran Sulfate results in increased expression of ACSS2 protein] (PMID 35362542)
- the compound inhibits the reaction [Dextran Sulfate results in increased expression of ADAM10 protein] (PMID 35362542)
- the compound inhibits the reaction [Dextran Sulfate results in decreased expression of AIP protein] (PMID 35362542)
- the compound inhibits the reaction [Dextran Sulfate results in decreased expression of AKAP12 protein] (PMID 35362542)
- the compound inhibits the reaction [Dextran Sulfate results in increased expression of AKAP8 protein] (PMID 35362542)
- the compound inhibits the reaction [INS1 results in increased phosphorylation of AKT1 protein] (PMID 17884939)
- the compound inhibits the reaction [Lipopolysaccharides results in increased phosphorylation of AKT1 protein] (PMID 34401976)
- the compound inhibits the reaction [Dextran Sulfate results in increased expression of ALDOC protein] (PMID 35362542)
- the compound inhibits the reaction [Dextran Sulfate results in increased expression of AMPD3 protein] (PMID 35362542)
- the compound inhibits the reaction [Dextran Sulfate results in increased expression of ANO10 protein] (PMID 35362542)
- the compound inhibits the reaction [Dextran Sulfate results in decreased expression of AP3M1 protein] (PMID 35362542)
- APC protein mutant form affects the susceptibility to the compound (PMID 35362542)
- [APC protein mutant form affects the susceptibility to the compound] which affects the expression of IL15 protein (PMID 35362542)
- [APC protein mutant form affects the susceptibility to the compound] which affects the expression of IL17A protein (PMID 35362542)
- [APC protein mutant form affects the susceptibility to the compound] which affects the expression of IL1B protein (PMID 35362542)
- [APC protein mutant form affects the susceptibility to the compound] which affects the expression of IL22 protein (PMID 35362542)
- [APC protein mutant form affects the susceptibility to the compound] which affects the expression of IL2 protein (PMID 35362542)
- [APC protein mutant form affects the susceptibility to the compound] which affects the expression of IL6 protein (PMID 35362542)
- [APC protein mutant form affects the susceptibility to the compound] which affects the expression of S100A9 protein (PMID 35362542)
- [APC protein mutant form affects the susceptibility to the compound] which affects the expression of TNF protein (PMID 35362542)
- [APC protein mutant form affects the susceptibility to the compound] which affects the phosphorylation of NFKBIA protein (PMID 35362542)
- [APC protein mutant form affects the susceptibility to the compound] which affects the phosphorylation of RELA protein (PMID 35362542)
- the compound inhibits the reaction [Dextran Sulfate results in decreased expression of APOE protein] (PMID 35362542)
- the compound inhibits the reaction [Dextran Sulfate results in decreased expression of APOL10A protein] (PMID 35362542)
- the compound inhibits the reaction [Dextran Sulfate results in increased expression of APPL2 protein] (PMID 35362542)
- the compound inhibits the reaction [Dextran Sulfate results in decreased expression of ARFGAP2 protein] (PMID 35362542)
- the compound inhibits the reaction [Dextran Sulfate results in decreased expression of ARL3 protein] (PMID 35362542)
- the compound inhibits the reaction [Dextran Sulfate results in increased expression of ARPC5 protein] (PMID 35362542)
- the compound inhibits the reaction [Dextran Sulfate results in decreased expression of ATP5MF protein] (PMID 35362542)
- the compound inhibits the reaction [Dextran Sulfate results in decreased expression of ATP6V0C protein] (PMID 35362542)
- the compound inhibits the reaction [Dextran Sulfate results in increased expression of ATP6V0D1 protein] (PMID 35362542)
- the compound inhibits the reaction [Dextran Sulfate results in decreased expression of ATP6V1F protein] (PMID 35362542)
- the compound inhibits the reaction [Dextran Sulfate results in increased expression of B3GNT7 protein] (PMID 35362542)
- the compound inhibits the reaction [Dextran Sulfate results in increased expression of BANF1 protein] (PMID 35362542)
- the compound inhibits the reaction [Dextran Sulfate results in decreased expression of BPNT2 protein] (PMID 35362542)
- the compound inhibits the reaction [Dextran Sulfate results in increased expression of BRK1 protein] (PMID 35362542)
- the compound inhibits the reaction [Dextran Sulfate results in decreased expression of C3 protein] (PMID 35362542)
- the compound inhibits the reaction [Imiquimod results in increased expression of CALCA mRNA] (PMID 38948922)
- the compound inhibits the reaction [Imiquimod results in increased expression of CALCA protein] (PMID 38948922)
- the compound inhibits the reaction [Dextran Sulfate results in decreased expression of CAR1 protein] (PMID 35362542)
- the compound inhibits the reaction [Dextran Sulfate results in increased expression of CASK protein] (PMID 35362542)
- the compound inhibits the reaction [Dextran Sulfate results in decreased expression of CD68 protein] (PMID 35362542)
- the compound inhibits the reaction [Dextran Sulfate results in decreased expression of CD74 protein] (PMID 35362542)
- the compound inhibits the reaction [Dextran Sulfate results in decreased expression of CDS2 protein] (PMID 35362542)
- the compound inhibits the reaction [Dextran Sulfate results in decreased expression of CHGA protein] (PMID 35362542)
- the compound inhibits the reaction [Dextran Sulfate results in increased expression of CHORDC1 protein] (PMID 35362542)
- the compound inhibits the reaction [Dextran Sulfate results in decreased expression of CHP1 protein] (PMID 35362542)
- the compound inhibits the reaction [Dextran Sulfate results in increased expression of CISD1 protein] (PMID 35362542)
- the compound inhibits the reaction [Dextran Sulfate results in increased expression of CLPP protein] (PMID 35362542)
- the compound inhibits the reaction [Dextran Sulfate results in increased expression of COL6A1 protein] (PMID 35362542)
- the compound inhibits the reaction [Dextran Sulfate results in increased expression of COL6A2 protein] (PMID 35362542)
- the compound inhibits the reaction [Dextran Sulfate results in increased expression of COL6A3 protein] (PMID 35362542)
- the compound inhibits the reaction [Dextran Sulfate results in decreased expression of COLGALT1 protein] (PMID 35362542)
- the compound inhibits the reaction [Dextran Sulfate results in decreased expression of COPZ1 protein] (PMID 35362542)
- the compound inhibits the reaction [Dextran Sulfate results in increased expression of COQ6 protein] (PMID 35362542)
- the compound inhibits the reaction [Dextran Sulfate results in decreased expression of COX17 protein] (PMID 35362542)
- the compound inhibits the reaction [Dextran Sulfate results in decreased expression of COX7A2 protein] (PMID 35362542)
- the compound inhibits the reaction [Dextran Sulfate results in decreased expression of CPNE1 protein] (PMID 35362542)
- the compound inhibits the reaction [Dextran Sulfate results in increased expression of CSNK1A1 protein] (PMID 35362542)
- the compound inhibits the reaction [Dextran Sulfate results in increased expression of CTH protein] (PMID 35362542)
- the compound inhibits the reaction [Dextran Sulfate results in decreased expression of CTSC protein] (PMID 35362542)
- the compound inhibits the reaction [Dextran Sulfate results in increased expression of CXCL15 protein] (PMID 35362542)
- the compound inhibits the reaction [Dextran Sulfate results in decreased expression of CYGB protein] (PMID 35362542)
- the compound inhibits the reaction [Dextran Sulfate results in decreased expression of DAPK3 protein] (PMID 35362542)
- the compound inhibits the reaction [Dextran Sulfate results in decreased expression of DCTN3 protein] (PMID 35362542)
- the compound inhibits the reaction [Dextran Sulfate results in increased expression of DDX23 protein] (PMID 35362542)
- the compound inhibits the reaction [Dextran Sulfate results in decreased expression of DHDH protein] (PMID 35362542)
- the compound inhibits the reaction [Dextran Sulfate results in increased expression of DHODH protein] (PMID 35362542)
- the compound inhibits the reaction [Dextran Sulfate results in increased expression of DIAPH1 protein] (PMID 35362542)
- the compound inhibits the reaction [Dextran Sulfate results in decreased expression of DNAJB4 protein] (PMID 35362542)
- the compound inhibits the reaction [Dextran Sulfate results in decreased expression of DOCK1 protein] (PMID 35362542)
- the compound inhibits the reaction [Dextran Sulfate results in increased expression of ECPAS protein] (PMID 35362542)
- EGFR mutant form inhibits the reaction [the compound results in increased phosphorylation of MAPK1 protein] (PMID 19854188)
- EGFR mutant form inhibits the reaction [the compound results in increased phosphorylation of MAPK3 protein] (PMID 19854188)
- EGFR mutant form inhibits the reaction [the compound results in increased phosphorylation of PLCG1 protein] (PMID 19854188)
- EGFR mutant form inhibits the reaction [the compound results in increased phosphorylation of PRKCA protein] (PMID 19854188)
- RTKI cpd inhibits the reaction [the compound results in increased phosphorylation of EGFR protein] (PMID 19854188)
- the compound inhibits the reaction [Dextran Sulfate results in increased expression of EIF2B5 protein] (PMID 35362542)
- the compound inhibits the reaction [Dextran Sulfate results in increased expression of ENO2 protein] (PMID 35362542)
- the compound inhibits the reaction [Dextran Sulfate results in decreased expression of ERMP1 protein] (PMID 35362542)
- the compound inhibits the reaction [Dextran Sulfate results in decreased expression of ERO1A protein] (PMID 35362542)
- the compound inhibits the reaction [Dextran Sulfate results in increased expression of F11R protein] (PMID 35362542)
- the compound inhibits the reaction [Dextran Sulfate results in decreased expression of FABP5 protein] (PMID 35362542)
- the compound inhibits the reaction [Dextran Sulfate results in decreased expression of FAM136A protein] (PMID 35362542)
- the compound inhibits the reaction [Dextran Sulfate results in increased expression of FAM234A protein] (PMID 35362542)
- the compound inhibits the reaction [Dextran Sulfate results in increased expression of FBLIM1 protein] (PMID 35362542)
- the compound inhibits the reaction [Dextran Sulfate results in increased expression of FBN1 protein] (PMID 35362542)
- the compound inhibits the reaction [Dextran Sulfate results in increased expression of FDX1 protein] (PMID 35362542)
- the compound inhibits the reaction [Dextran Sulfate results in decreased expression of FGA protein] (PMID 35362542)
- the compound inhibits the reaction [Dextran Sulfate results in decreased expression of FUCA1 protein] (PMID 35362542)
- the compound inhibits the reaction [Dextran Sulfate results in increased expression of GALK1 protein] (PMID 35362542)
- the compound inhibits the reaction [Dextran Sulfate results in increased expression of GALNT1 protein] (PMID 35362542)
- the compound inhibits the reaction [Dextran Sulfate results in decreased expression of GALNT3 protein] (PMID 35362542)
- the compound inhibits the reaction [Dextran Sulfate results in decreased expression of GBP4 protein] (PMID 35362542)
- the compound inhibits the reaction [Dextran Sulfate results in decreased expression of GBP7 protein] (PMID 35362542)
- the compound inhibits the reaction [Dextran Sulfate results in decreased expression of GDA protein] (PMID 35362542)
- the compound inhibits the reaction [Dextran Sulfate results in increased expression of GDPD1 protein] (PMID 35362542)
- the compound inhibits the reaction [Dextran Sulfate results in increased expression of GGH protein] (PMID 35362542)
- the compound inhibits the reaction [Dextran Sulfate results in increased expression of GIPC2 protein] (PMID 35362542)
- the compound inhibits the reaction [Dextran Sulfate results in increased expression of GLRX5 protein] (PMID 35362542)
- the compound inhibits the reaction [Dextran Sulfate results in increased expression of GMPR protein] (PMID 35362542)
- the compound inhibits the reaction [Dextran Sulfate results in increased expression of GNAO1 protein] (PMID 35362542)
- the compound inhibits the reaction [Dextran Sulfate results in decreased expression of GNG12 protein] (PMID 35362542)
- the compound inhibits the reaction [Dextran Sulfate results in increased expression of GOLGA3 protein] (PMID 35362542)
- the compound inhibits the reaction [Dextran Sulfate results in increased expression of GOLGA4 protein] (PMID 35362542)
- the compound inhibits the reaction [Carbon Tetrachloride results in increased expression of GPT protein] (PMID 34218553)
- the compound inhibits the reaction [Dextran Sulfate results in increased expression of GPX2 protein] (PMID 35362542)
- the compound inhibits the reaction [Dextran Sulfate results in increased expression of GSTK1 protein] (PMID 35362542)
- the compound inhibits the reaction [Dextran Sulfate results in increased expression of GSTM3 protein] (PMID 35362542)
- the compound inhibits the reaction [Dextran Sulfate results in increased expression of GUK1 protein] (PMID 35362542)
- the compound inhibits the reaction [Dextran Sulfate results in decreased expression of GYG1 protein] (PMID 35362542)
- the compound inhibits the reaction [Dextran Sulfate results in increased expression of H1F1 protein] (PMID 35362542)
- the compound inhibits the reaction [Dextran Sulfate results in decreased expression of H2-AA protein] (PMID 35362542)
- the compound inhibits the reaction [Dextran Sulfate results in decreased expression of H6PD protein] (PMID 35362542)
- the compound inhibits the reaction [Dextran Sulfate results in decreased expression of HCLS1 protein] (PMID 35362542)
- the compound inhibits the reaction [Dextran Sulfate results in increased expression of HINT2 protein] (PMID 35362542)
- the compound inhibits the reaction [Dextran Sulfate results in increased expression of HMGB3 protein] (PMID 35362542)
- the compound inhibits the reaction [Dextran Sulfate results in increased expression of HNRNPUL1 protein] (PMID 35362542)
- the compound inhibits the reaction [Dextran Sulfate results in decreased expression of HP protein] (PMID 35362542)
- the compound inhibits the reaction [Dextran Sulfate results in decreased expression of IFI47 protein] (PMID 35362542)
- the compound inhibits the reaction [Dextran Sulfate results in increased expression of IGF2R protein] (PMID 35362542)
- the compound inhibits the reaction [Dextran Sulfate results in decreased expression of IGFBP7 protein] (PMID 35362542)
- the compound inhibits the reaction [Dextran Sulfate results in decreased expression of IGTP protein] (PMID 35362542)
- the compound inhibits the reaction [Dextran Sulfate results in decreased expression of IIGP1 protein] (PMID 35362542)
- the compound inhibits the reaction [Dextran Sulfate results in increased expression of IK protein] (PMID 35362542)
- the compound inhibits the reaction [Imiquimod results in increased expression of IL17A protein] (PMID 38948922)
- the compound inhibits the reaction [Carbon Tetrachloride results in increased expression of IL1B mRNA] (PMID 34218553)
- the compound inhibits the reaction [Carbon Tetrachloride results in increased expression of IL1B protein] (PMID 34218553)
- the compound inhibits the reaction [Dextran Sulfate results in increased expression of IL1B protein] (PMID 35362542)
- the compound inhibits the reaction [Lipopolysaccharides results in increased expression of IL1B mRNA] (PMID 34401976)
- the compound inhibits the reaction [Lipopolysaccharides results in increased expression of IL1B protein] (PMID 34401976)
- the compound inhibits the reaction [Dextran Sulfate results in decreased expression of IL1RN protein] (PMID 35362542)
- the compound inhibits the reaction [Dextran Sulfate results in increased expression of IL2 protein] (PMID 35362542)
- the compound inhibits the reaction [Imiquimod results in increased expression of IL23A protein] (PMID 38948922)
- the compound inhibits the reaction [Carbon Tetrachloride results in increased expression of IL6 mRNA] (PMID 34218553)
- the compound inhibits the reaction [Carbon Tetrachloride results in increased expression of IL6 protein] (PMID 34218553)
- the compound inhibits the reaction [Dextran Sulfate results in increased expression of IL6 protein] (PMID 35362542)
- the compound inhibits the reaction [Dextran Sulfate results in decreased expression of IRGM2 protein] (PMID 35362542)
- the compound inhibits the reaction [Dextran Sulfate results in decreased expression of ITIH4 protein] (PMID 35362542)
- the compound inhibits the reaction [Dextran Sulfate results in decreased expression of KDM1A protein] (PMID 35362542)
- the compound inhibits the reaction [Dextran Sulfate results in decreased expression of LAMP2 protein] (PMID 35362542)
- the compound inhibits the reaction [Dextran Sulfate results in decreased expression of LAMTOR2 protein] (PMID 35362542)
- the compound inhibits the reaction [Dextran Sulfate results in decreased expression of LGMN protein] (PMID 35362542)
- the compound inhibits the reaction [Dextran Sulfate results in decreased expression of LRPAP1 protein] (PMID 35362542)
- the compound inhibits the reaction [Dextran Sulfate results in decreased expression of LSM3 protein] (PMID 35362542)
- the compound inhibits the reaction [Dextran Sulfate results in decreased expression of LSM4 protein] (PMID 35362542)
- the compound inhibits the reaction [Dextran Sulfate results in increased expression of LUC7L3 protein] (PMID 35362542)
- the compound inhibits the reaction [Dextran Sulfate results in decreased expression of LYPD8L protein] (PMID 35362542)
- the compound inhibits the reaction [Dextran Sulfate results in decreased expression of MACF1 protein] (PMID 35362542)
- the compound inhibits the reaction [Dextran Sulfate results in increased expression of MAN1A protein] (PMID 35362542)
- chelerythrine inhibits the reaction [the compound results in increased phosphorylation of MAPK1 protein] (PMID 19854188)
- the compound inhibits the reaction [Lipopolysaccharides results in increased phosphorylation of MAPK1 protein] (PMID 34401976)
- RTKI cpd inhibits the reaction [the compound results in increased phosphorylation of MAPK1 protein] (PMID 19854188)
- the compound inhibits the reaction [Dextran Sulfate results in increased expression of MAPK13 protein] (PMID 35362542)
- chelerythrine inhibits the reaction [the compound results in increased phosphorylation of MAPK3 protein] (PMID 19854188)

Compound: evodiamine (MeSH C049639)
